MNXR195717: 2-dehydro-3-deoxyglucarate aldolase

Reaction: (2S)-tartronate semialdehyde + pyruvate = 2-dehydro-3-deoxy-D-glucarate
Mass and charge balanced.
Compounds:
- (2S)-tartronate semialdehyde (MNXM1559989; metacycM:CPD-26281), C3H3O4, charge -1, SMILES O=C[C@H](O)C(=O)[O-]
- pyruvate (MNXM23; chebi:15361), C3H3O3, charge -1, SMILES CC(=O)C(=O)[O-]
- 2-dehydro-3-deoxy-D-glucarate (MNXM2923; chebi:58098), C6H6O7, charge -2, SMILES O=C([O-])C(=O)C[C@H](O)[C@H](O)C(=O)[O-]
EC numbers: 4.1.2.20 (2-dehydro-3-deoxyglucarate aldolase)

The same reaction in each source database:
- MetaCyc 4.1.2.20-RXN: (2S,3S)-2,3-dihydroxy-5-oxohexanedioate => (2S)-tartronate semialdehyde + pyruvate
